Relations of Homo sapiens PTGIR in PhosphoSitePlus, through Pathway Commons

PTGIR has its phosphorylation controlled by PRKCA [PMID 9722557, 12016224].